Curated chemical-gene interactions, Comparative Toxicogenomics Database
Organism: Ovis aries

Interactions in context:
- PTGS1 protein results in increased metabolism of the compound (PMID 11159734)
- PTGS2 protein results in increased metabolism of the compound (PMID 11159734)

Compound: benzidine (MeSH C029876)
